Pathway: CTP biosynthesis via de novo pathway
Organism: Thermococcus onnurineus (strain NA1)

Class: Pyrimidine metabolism

Sub-pathway: UDP from UMP (UMPK route)
Step 1 of 1: Uridylate kinase, gene pyrH (TON_1270), UniProt B6YXE5, EC 2.7.4.22
  UMP + ATP = UDP + ADP [RHEA:24400]
  Regulation: Inhibited by UTP.
  Location: Cytoplasm
  Evidence for the pathway: by sequence model

Sub-pathway: CTP from UDP
Step 2 of 2: CTP synthase, gene pyrG (TON_0352), UniProt B6YTF0, EC 6.3.4.2
  UTP + L-glutamine + ATP + H2O = CTP + L-glutamate + ADP + phosphate + 2 H(+) [RHEA:26426]
  L-glutamine + H2O = L-glutamate + NH4(+) [RHEA:15889]
  UTP + NH4(+) + ATP = CTP + ADP + phosphate + 2 H(+) [RHEA:16597]
  Regulation: Allosterically activated by GTP, when glutamine is the substrate; GTP has no effect on the reaction when ammonia is the substrate. The allosteric effector GTP functions by stabilizing the protein conformation that binds the tetrahedral intermediate(s) formed during glutamine hydrolysis. Inhibited by the product CTP, via allosteric rather than competitive inhibition.
  Evidence for the pathway: by sequence model
